Text mining of the figure suggests these Homo sapiens genes: MTA1, MBD2, MBD3, XIST, PRC1, DNMT3A, BAHD1, SETDB1, HDAC1, HDAC2, MBD1, TF

Caption: Three examples of chromatin-modifying complexes and their mode of action. (A) The nucleosome remodeling and histone deacetylase NuRD (or Mi-2) complex contains different subunits involved in nucleosome remodeling (CHD3/CHD4), histone deacetylation (HDAC1/HDAC2), histone demethylation (LSD1), and binding to transcription factors and histones. Additionally, MBD2 recruits NuRD to methylated DNA, whereas MBD3 (whose MBD region is mutated and does not bind methylated DNA) interacts with transcription factors. The function and targeting of the complex to specific loci depends on the combinatorial assembly of the different subunit isoforms. Most often, recruitment of the NuRD complex by a tissue-specific transcription factor to gene promoters mediates transcriptional repression. In the case of the transcription factor c-Jun of the AP1 family, recent studies suggest that its recruitment to the NuRD complex involves MBD3 interaction with unphosphorylated c-Jun. On activation of the JNK pathway, c-Jun phosphorylation mediates MBD3/c-Jun dissociation, resulting in derepression of transcription of target genes (e.g., cell-cycle and cell-differentiation genes) (). Abbreviations are listed in . (B) Mammalian PcG proteins form two multiprotein complexes, polycomb repressive complexes 1 and 2 (PRC1 and PRC2). PRC2 contains a histone-methyltransferase subunit (EZH2, not shown) that generates H3K27me3. PRC1 binds H3K27me3 and catalyzes ubiquitinylation of H2AK119. An early event in chromosome X inactivation in mammalian females is the recruitment of PRC2 by the XIST long coding RNA, inducing H3K27me3 and H2AK119ub along the inactive X chromosome. PRC2 has the ability to recruit DNMTs to some of its target genes, thereby stimulating de novo DNA methylation. (C) The BAHD1-associated chromatin-silencing complex has been discovered by the study of the bacterial protein LntA from L. monocytogenes. Two-hybrid screen, coimmunoprecipitation, and colocalization experiments (), as well as tandem-affinity purification (), identified components associated to BAHD1, i.e., HP1, MBD1, KAP1, histone methyltransferase (SETDB1), and deacetylases (HDAC1/2). Our data suggest that BAHD1 acts as a silencer by tethering chromatin regulators and modifying enzymes to sequence-specific transcription factors (TF), enabling local chromatin compaction. BAHD1-associated heterochromatin sites are enriched in H3K27me3, but the relationship with PRC2 is unknown. Like for NuRD, the function and targeting of the BAHD1 complex to specific genes likely depend on the combinatorial assembly of the different subunits, in response to signals to which cells are submitted. On Listeria infection, the BAHD1 complex assembles at promoters of a set of interferon-stimulated genes (ISGs), as shown in .
Paper: Epigenetics and Bacterial Infections. Hélène Bierne, et al. Cold Spring Harb Perspect Med. 2012 Dec;2(12):a010272. PMC3543073, F2
Pathway figure: Three examples of chromatin-modifying complexes and their mode of action
